ADRB1 (Homo sapiens): relations recorded in PhosphoSitePlus

ADRB1 has its phosphorylation controlled by PRKACA [PMID 14990580, 16940053, 17170109, 24121510, 24324269, 27816670 and 1 more].